Allodeoxycholate (cpd17800) in ModelSEED biochemistry

formula C24H39O4, charge -1; SMILES C[C@H](CCC(=O)[O-])[C@H]1CC[C@H]2[C@@H]3CC[C@H]4C[C@H](O)CC[C@]4(C)[C@H]3C[C@H](O)[C@]12C; InChIKey KXGVEGMKQFWNSR-WFTUMUMQSA-M

Synonyms: (3alpha,5alpha,12alpha)-3,12-dihydroxycholan-24-oate; 3alpha,12alpha-Dihydroxy-5alpha-cholanoic acid; 3alpha,12alpha-dihydroxy-5alpha-cholan-24-oate; 5alpha-Deoxycholic acid; 5alpha-deoxycholate

KEGG C17687; ChEBI 137662

Formed in:
- Cholate + allodeoxycholoyl-CoA <=> Choloyl-CoA + Allodeoxycholate (rxn53560)
- Allocholate + allodeoxycholoyl-CoA <=> Allodeoxycholate + allocholoyl-CoA (rxn53563)
- beta-Muricholate + allodeoxycholoyl-CoA <=> Allodeoxycholate + beta-muricholoyl-CoA (rxn53567)
- Ursodiol + allodeoxycholoyl-CoA <=> Allodeoxycholate + Ursodeoxycholoyl-CoA (rxn53571)